The Lactococcin 972 (Lactococcin 972) Family (TC 1.C.37)

Transporter Classification Database family. Class 1: Channels/Pores; subclass 1.C: Pore-Forming Toxins (Proteins and Peptides). 13 transport systems.

1.C.37.1.1  Class IIc bacteriocin, Lactococcin 972 of 91 aas and 1 TM
  Example: Lactococcin 972 of Lactococcus lactis [Gram-positive bacteria]
  Protein: O86283 - Lactococcin 972 - Lactococcus lactis subsp. lactis - 1 TMS
  Structures: 2LGN
  PMIDs: 10589723, 11078650
  Pfam: PF09683

1.C.37.1.2  Lactococcin 972 family bacteriocin of 127 aa
  Example: Lactococcin of Mogibacterium diversum
  Protein: WP_106057555.1 - lactococcin 972 family bacteriocin - Mogibacterium diversum - 1 TMS

1.C.37.1.3  Uncharacterized protein of 131 aas and 1 N-terminal TMS
  Example: UP of Dorea formicigenerans
  Protein: WP_147598834.1 - hypothetical protein - Dorea formicigenerans - 1 TMS

1.C.37.1.4  Lactococcin 972 family bacteriocin of 131 aas and 1 TM
  Example: Bacteriocin of Listeria monocytogenes
  Substrates: molecule
  Protein: EAD1630396.1 - lactococcin 972 family bacteriocin - Listeria monocytogenes - 1 TMS

1.C.37.1.5  Lactococcin 972 family bacteriocin of 99 aas and 1 TM
  Example: Bacteriocin of Clostridium cuniculi
  Protein: WP_133014295.1 - lactococcin 972 family bacteriocin - Clostridium cuniculi - 1 TMS

1.C.37.1.6  Lactococcin 972 family bacteriocin of 129 aas and 1 TM
  Example: Bacteriocin of Agreia sp.
  Substrates: molecule
  Protein: WP_086461906.1 - lactococcin 972 family bacteriocin - Agreia sp. VKM Ac-1783 - 1 TMS

1.C.37.1.7  Uncharacterized protein of 148 aas and 1 TMS
  Example: UP of Anaerostipes hadrus
  Protein: WP_009203249.1 - hypothetical protein - Anaerostipes hadrus - 1 TMS

1.C.37.1.8  Bacteriocin of 129 aas and 1 TMS
  Example: Bacteriocin of Erwinia sp.
  Protein: WP_154778109.1 - bacteriocin - Erwinia sp. CPCC 100877 - 1 TMS

1.C.37.1.9  Uncharacterized protein of 98 aas and 1 TMS
  Example: UP of Cellulosimicrobium sp. BI34T
  Protein: WP_154799247.1 - hypothetical protein - Cellulosimicrobium sp. BI34T - 1 TMS

1.C.37.1.10  Lactococcin 972 family bacteriocin of 220 aas and 1 TM
  Example: Bacteriocin of Thermoactinospora rubra
  Protein: WP_143590995.1 - lactococcin 972 family bacteriocin - Thermoactinospora rubra - 1 TMS

1.C.37.1.11  Lactococcin 972 family bacteriocin of 179 aas and 2 TMSs.
  Example: Bacteriocin of Mycetocola lacteus
  Protein: WP_121688872.1 - lactococcin 972 family bacteriocin - Mycetocola lacteus - 2 TMS

1.C.37.1.12  Uncharacterized protein of 133 aas and 1 TMS
  Example: UP of Melghirimyces algeriensis
  Protein: WP_142504358.1 - hypothetical protein - Melghirimyces algeriensis - 1 TMS

1.C.37.1.13  Bacteriocin of 98 aas and 1 TMS
  Example: Bacteriocin of Chlamydia trachomatis
  Protein: CRH85725.1 - bacteriocin%2C lactococcin 972 family - Chlamydia trachomatis - 1 TMS